A compound

## Properties
Sequence: Glu Arg Pro Val Gly
Type: Peptide
Organism: Bacillus subtilis [BSU:BSU18920]

## Pathways
Quorum sensing (map02024)

Name of this compound: PhrK pentapeptide
KEGG compound C21237

## Cross-references
PubChem: 316933518
